MNXR136725: reaction in the MetaNetX namespace

Reaction: baccatin III = N-debenzoyl-(3'-RS)-2'-deoxytaxol
Not balanced or not checked.

The same reaction in each source database:
- ModelSEED rxn11708: Baccatin III = 3'-N-Debenzoyl-2'-deoxytaxol
